Glycan: Maltopentaose
KEGG glycan G00343
Also called: (Glc)5

## Properties
Mass: 828.7
Composition: (Glc)5

## Cross-references
CCSD
:
8629
8655
8929
12525
14099
15233
15755
15756
17138
17179
17180
18129
19016
19890
20102
22523
23284
23288
23289
23377
24743
24779
26640
28630
28634
28797
31437
33849
41690
47606
GlyTouCan:
G21745UQ
JCGGDB:
JCGG-STR018804
